EC 4.2.3.133: alpha-copaene synthase (BRENDA)
Reaction: (2E,6E)-farnesyl diphosphate = (-)-alpha-copaene + diphosphate
Class: Lyases > Carbon-oxygen lyases > Acting on phosphates
Synonyms: alpha-copaene synthase, bifunctional sesquiterpene synthase 1, SES1, sesquiterpene synthase, sesquiterpene synthase 1, SeTPS1, TPS1, TPS2
MetaCyc pathways: cis-abienol biosynthesis; labdane-type diterpenes biosynthesis

Goepfert, J.C.; Macnevin, G.; Ro, D.K.; Spring, O. Identification, functional characterization and developmental regulation of sesquiterpene synthases from sunflower capitate glandular trichomes (2009), BMC Plant Biol., 9, 86.
Organisms: Helianthus annuus
Protein: CS (Q4U3F6) (isoform TPS2; cultivar HA300)
Substrates and products: (2E,6E)-farnesyl diphosphate -> alpha-copaene + diphosphate (product: delta-cadinene is one of the two main products, while alpha-muuorlene, beta-caryophyllene, alpha-humulene and alpha-copaene are minor products)
Source tissue: glandular trichome
Subunits: x * 64200, calculated from amino acid sequence
Molecular weight: 64200 Da (x * 64200, calculated from amino acid sequence)
Cloning: expressed in Saccharomyces cerevisiae strain EPY300 as a thioredoxin-fusion protein
Purification: Ni-NTA affinity column chromatography
Names used: sesquiterpene synthase; TPS2 (isoform)

Attia, M.; Kim, S.U.; Ro, D.K. Molecular cloning and characterization of (+)-epi-alpha-bisabolol synthase, catalyzing the first step in the biosynthesis of the natural sweetener, hernandulcin, in Lippia dulcis (2012), Arch. Biochem. Biophys., 527, 37-44.
Organisms: Phyla dulcis
Protein: J7LP58
Substrates and products: 2 (2E,6E)-farnesyl diphosphate -> alpha-copaene + delta-cadinene + 2 diphosphate (product: bifunctional sesquiterpene synthase producing both alpha-copaene and delta-cadinene)
KM: 0.0048 mM for (2E,6E)-farnesyl diphosphate (pH 7.5, 30°C)
kcat: 0.04 s-1 for (2E,6E)-farnesyl diphosphate (pH 7.5, 30°C)
Source tissue: leaf
Cloning: expression in Saccharomyces cerevisiae and Escherichia coli
Names used: bifunctional sesquiterpene synthase 1; TPS1

Morris, W.L.; Ducreux, L.J.; Shepherd, T.; Lewinsohn, E.; Davidovich-Rikanati, R.; Sitrit, Y.; Taylor, M.A. Utilisation of the MVA pathway to produce elevated levels of the sesquiterpene alpha-copaene in potato tubers (2011), Phytochemistry, 72, 2288-2293.
Organisms: Solanum tuberosum
Protein: cultivar Desiree
Substrates and products: (2E,6E)-farnesyl diphosphate -> (-)-alpha-copaene + diphosphate
Function: physiological function (tuber-specific over-expression of potato alpha-copaene synthase gene results in up to 15fold enhanced levels of alpha-copaene with a positive correlation between transgene expression level and alpha-copaene abundance. No aroma differences in the transgenic samples compared with controls and no significant differences in taste attributes are found. Sensory analysis suggests that alpha-copaene is not a major component of potato flavour)
Source tissue: tuber
Application: nutrition (tuber-specific over-expression of potato alpha-copaene synthase gene results in up to 15fold enhanced levels of alpha-copaene with a positive correlation between transgene expression level and alpha-copaene abundance. No aroma differences in the transgenic samples compared with controls and no significant differences in taste attributes are found. Sensory analysis suggests that alpha-copaene is not a major component of potato flavour)
Names used: alpha-copaene synthase; SES1

Xie, X.; Kirby, J.; Keasling, J.D. Functional characterization of four sesquiterpene synthases from Ricinus communis (castor bean) (2012), Phytochemistry, 78, 20-28.
Organisms: Ricinus communis
Protein: TPS1 (B9S9Z3)
Substrates and products: (2E,6E)-farnesyl diphosphate -> (+)-delta-cadinene + diphosphate (product: yield of 40% (+)-delta-cadinene); (2E,6E)-farnesyl diphosphate -> (-)-alpha-copaene + diphosphate (product: yield of 60% (-)-alpha-copaene); (2E,6E)-farnesyl diphosphate -> (-)-alpha-copaene + diphosphate (product: products are about 60% (-)-alpha-copaene, 40% (+)-delta-cadinene)
Source tissue: leaf
Cloning: expressed in Saccharomyces cerevisiae strain EPY300; exprsssion in Escherichia coli and Saccharomyces cerevisiae
Application: synthesis (expression in Saccharomyces cerevisiae leads to a titer of (-)-alpha-copaene of 9 mg/l at 48 h and around 7 mg/l in Escherichia coli, and the titer of (+)-delta-cadinene is 6 mg/l in Saccharomyces cerevisiae and 3.5 mg/l in Escherichia coli)
Names used: sesquiterpene synthase 1; SeTPS1; TPS1

Guennewich, N.; Higashi, Y.; Feng, X.; Choi, K.B.; Schmidt, J.; Kutchan, T.M. A diterpene synthase from the clary sage Salvia sclarea catalyzes the cyclization of geranylgeranyl diphosphate to (8R)-hydroxy-copalyl diphosphate (2013), Phytochemistry, 91, 93-99.
Organisms: Salvia sclarea
Protein: LPS (J9PDV7)
Substrates and products: geranylgeranyl diphosphate + H2O -> (13E)-8alpha-hydroxylabd-13-en-15-yl diphosphate (it is proposed that a basic amino acid residue of the enzyme abstracts a proton from a molecule of water as the hydroxyl adds to the double bond at carbon7 of geranylgeranyl diphosphate. Concerted cyclization occurs and the double bond at carbon14 of geranylgeranyl diphosphate (carbon-3 of (8R)-hydroxy-copalyl diphosphate) is protonated. This concerted mechanism accounts for the addition of a single atom of 18O and a single atom of deuterium to geranylgeranyl diphosphate to form (8R)-hydroxy-copalyl diphosphate; product: first step in synthesis of sclareol)
Subunits: x * 89758, calulated
Molecular weight: 89758 Da (x * 89758, calulated)
Names used: TPS1

Alquezar, B.; Rodriguez, A.; de la Pena, M.; Pena, L. Genomic analysis of terpene synthase family and functional characterization of seven sesquiterpene synthases from Citrus sinensis (2017), Front. Plant Sci., 8, 1481 .
Organisms: Citrus sinensis
Protein: TPS1 (D0UZK2) (i.e. Citrus aurantium var. sinensis, pineapple sweet orange)
Natural substrates and products: (2E,6E)-farnesyl diphosphate -> (-)-alpha-copaene + diphosphate
Metals and ions: Mg2+ (required)
Function: physiological function (in sweet orange tissues sesquiterpene profile is qualitatively rich. Overall, up to 25 sesquiterpenes are identified in total. Enzyme CsSesquiTPS1 catalyzes formation of a 62:38% mixture of (Z)-beta-cubebene and alpha-copaene)
Source tissue: flower; fruit; leaf; in orange tissues, the sesquiterpene profile is qualitatively rich. Overall, up to 25 sesquiterpenes are identified in total, overview. Small amounts of beta-caryophyllene are detected in all samples, while alpha-copaene, beta-elemene, alpha-humulene, and alpha-selinene are emitted by all tissues except young leaves. Beside this, each tissue shows a characteristic sesquiterpene emission profile. Major sesquiterpenes emitted by adult leaves are beta-elemene and beta-caryophyllene, while flowers emitt nerolidol, absent from most tissues analyzed. In fruit tissues, valencene emission contributes greatly to total emitted volatiles, in much more extent in peel than in pulp; stem
Cloning: gene CsSesquiTPS1, DNA and amino acid sequence determination and analysis, sequence comparisons and phylogenetic analysis, the enzyme encoded by CsSesquiTPS1 produces a 62:38% mixture of (Z)-beta-cubebene and alpha-copaene
Names used: (Z)-beta-cubebene/alpha-copaene synthase; CsSesquiTPS1

Chuang, L.; Wen, C.H.; Lee, Y.R.; Lin, Y.L.; Hsu, L.R.; Wang, S.Y.; Chu, F.H. Identification, functional characterization, and seasonal expression patterns of five sesquiterpene synthases in Liquidambar formosana (2018), J. Nat. Prod., 81, 1162-1172 .
Organisms: Liquidambar formosana
Protein: Formosan sweet gum
Natural substrates and products: 2 (2E,6E)-farnesyl diphosphate -> (-)-alpha-copaene + delta-cadinene + 2 diphosphate
Expression: up-regulated (enzyme expression is induced by methyl jasmonate treatment)
Source tissue: leaf
Names used: TPS04